(S)-3-hydroxy-3-methylglutaryl-CoA degradation in Bacillus subtilis (strain 168)

Class: Metabolic intermediate metabolism

Sub-pathway: acetoacetate from (S)-3-hydroxy-3-methylglutaryl-CoA
Step 1 of 1: Hydroxymethylglutaryl-CoA lyase YngG, gene yngG (BSU18230), UniProt O34873, EC 4.1.3.4
  (3S)-3-hydroxy-3-methylglutaryl-CoA = acetoacetate + acetyl-CoA [RHEA:24404]
